MNXR134372: R03580

Reaction: scopoletin (MNXM3357) = (E)-ferulate (MNXM573)
Not balanced or not checked.
Compounds:
- scopoletin (MNXM3357; chebi:17488), C10H8O4, charge 0, SMILES COC1=C(O)C=C2OC(=O)C=CC2=C1
- (E)-ferulate (MNXM573; chebi:29749), C10H9O4, charge -1, SMILES COC1=CC(/C=C/C(=O)[O-])=CC=C1O

The same reaction in each source database:
- ModelSEED rxn02556 (R03580): Ferulate = H+ + Scopoletin
